MNXR183820: beta-ketoacyl-[acyl-carrier-protein] synthase II

Reaction: CO2 (MNXM13) + ACP (MNXM740696) = Acyl-[acyl-carrier protein] (MNXM729096) + Malonyl-acyl-carrierprotein- (MNXM731940)
Not balanced or not checked.
Compounds:
- CO2 (MNXM13; chebi:16526), CO2, charge 0, SMILES O=C=O
- ACP (MNXM740696; seedM:cpd11493)
- Acyl-[acyl-carrier protein] (MNXM729096; seedM:cpd11628)
- Malonyl-acyl-carrierprotein- (MNXM731940; seedM:cpd11492)
EC numbers: 2.3.1.179 (beta-ketoacyl-[acyl-carrier-protein] synthase II); 2.3.1.41 (beta-ketoacyl-[acyl-carrier-protein] synthase I)

The same reaction in each source database:
- ModelSEED rxn41040: H+ + Malonyl-acyl-carrierprotein- + Acyl-[acyl-carrier protein] = CO2 + ACP
